RRAGC
Type: protein
Organism: Homo sapiens
Identifier: Q9HB90
Protein name: Ras-related GTP-binding protein C

Curated causal relations that act on it:
- FLCN (Folliculin) up-regulates the activity of RRAGC as a GTPase-activating protein.
  Evidence (PMID 24095279; Homo sapiens, HEK-293 cell): The folliculin tumor suppressor is a GAP for the RagC/D GTPases that signal amino acid levels to mTORC1 [..} RagC/D is a key regulator of the interaction of mTORC1 with the Rag heterodimer and that, unexpectedly, RagC/D must be GDP-bound for the interaction to occur
- TFE3 (Transcription factor E3) increases the expression of RRAGC by transcriptional regulation (indirect).
  Evidence (PMID 24448649): Overexpression of TFE3 in ARPE-19 cells increased the mRNA abundance of 16 of the 17 genes tested, including those encoding several subunits of the v-ATPase (ATP6V0B1, ATP6V0D1, ATP6V0D2, and ATP6V1C1), lysosomal transmembrane proteins (CD63, CLCN7, CLCN3, LAMP1, and MCOLN1), and lysosomal hydrolases (GAA, GBA, GLA, CTSA, CTSD, CTSF, CTSS, and HEXA) (Fig. 5A). Western blotting confirmed the increase in several lysosomal proteins including LAMP1, RagC (encoded by RRAGC), cathepsin D (encoded by CTSD), and ATP6V1C1 in TFE3-overexpressing cells (fig. S5A).